MNXR173477: R06185

Reaction: alpha-D-glucose 1-phosphate (MNXM1364214) + Amylose (MNXM727744) = Dextrin (MNXM737240) + phosphate (MNXM9)
Not balanced or not checked.
Compounds:
- alpha-D-glucose 1-phosphate (MNXM1364214; chebi:58601), C6H11O9P, charge -2, SMILES O=P([O-])([O-])O[C@H]1O[C@H](CO)[C@@H](O)[C@H](O)[C@H]1O
- Amylose (MNXM727744; seedM:cpd11735), C6H10O5*2, charge 0, SMILES [*]O[C@H]1O[C@H](CO)[C@@H]([*])[C@H](O)[C@H]1O
- Dextrin (MNXM737240; seedM:cpd11594)
- phosphate (MNXM9; chebi:43474), HO4P, charge -2, SMILES [H]OP(=O)([O-])[O-]
EC numbers: 2.4.1.1 (glycogen phosphorylase)

The same reaction in each source database:
- ModelSEED rxn15594 (R06185): Phosphate + Dextrin = Glucose-1-phosphate + Amylose
